Target: IL18BP
Organism: Homo sapiens
Identifier: O95998
Protein name: Interleukin-18-binding protein

Regulation collected from pathway and interaction resources:
- IL18 (Interleukin-18) acts on IL18BP [CellTalkDB, HINT, HPRD, InnateDB, UniProt; PMID 24115947, 11907126, 35398099, 10023777, 10094485, 10655506, 11278524, 12381835, 18203261]
- CREB1 (Cyclic AMP-responsive element-binding protein 1) induces transcription of IL18BP [ExTRI, NTNU.Curated; PMID 22004899]
- STAT1 (Signal transducer and activator of transcription 1-alpha/beta) induces transcription of IL18BP [ARACNe-GTEx, ExTRI, IntAct, NTNU.Curated, PAZAR, DoRothEA confidence A; PMID 19046253]
- Binding partners, no direction known: IL37 [HPRD, InnateDB; PMID 12381835]

Intercellular roles and location: extracellular, intracellular, ligand, secreted